Equation: UDP-N-acetylbacillosamine + acetyl-CoA = UDP-N,N'-diacetylbacillosamine + CoA + H(+)
Left side:
- UDP-N-acetylbacillosamine [UDP-2-acetamido-4-azaniumyl-2,4,6-trideoxy-α-D-glucose(1−)]: CHEBI:63277; formula C17H27N4O15P2, charge -1; SMILES CC(=O)N[C@H]1[C@@H](OP(=O)([O-])OP(=O)([O-])OC[C@H]2O[C@@H](n3ccc(=O)[nH]c3=O)[C@H](O)[C@@H]2O)O[C@H](C)[C@@H]([NH3+])[C@@H]1O
- acetyl-CoA [acetyl-CoA(4−)]: CHEBI:57288; formula C23H34N7O17P3S, charge -4; SMILES CC(=O)SCCNC(=O)CCNC(=O)[C@H](O)C(C)(C)COP(=O)([O-])OP(=O)([O-])OC[C@H]1O[C@@H](n2cnc3c(N)ncnc32)[C@H](O)[C@@H]1OP(=O)([O-])[O-]
Right side:
- UDP-N,N'-diacetylbacillosamine [UDP-N,N'-diacetylbacillosamine(2−)]: CHEBI:67134; formula C19H28N4O16P2, charge -2; SMILES CC(=O)N[C@H]1[C@@H](OP(=O)([O-])OP(=O)([O-])OC[C@H]2O[C@@H](n3ccc(=O)[nH]c3=O)[C@H](O)[C@@H]2O)O[C@H](C)[C@@H](NC(C)=O)[C@@H]1O
- CoA [coenzyme A(4−)]: CHEBI:57287; formula C21H32N7O16P3S, charge -4; SMILES CC(C)(COP(=O)([O-])OP(=O)([O-])OC[C@H]1O[C@@H](n2cnc3c(N)ncnc32)[C@H](O)[C@@H]1OP(=O)([O-])[O-])[C@@H](O)C(=O)NCCC(=O)NCCS
- H(+) [hydron]: CHEBI:15378; formula H, charge 1; SMILES [H+]
Reaction SMILES (left to right): CC(=O)N[C@H]1[C@@H](OP(=O)([O-])OP(=O)([O-])OC[C@H]2O[C@@H](N3C=CC(=O)NC3=O)[C@H](O)[C@@H]2O)O[C@H](C)[C@@H]([NH3+])[C@@H]1O.CC(=O)SCCNC(=O)CCNC(=O)[C@H](O)C(C)(C)COP(=O)([O-])OP(=O)([O-])OC[C@H]1O[C@@H](N2C=NC3=C2N=CN=C3N)[C@H](O)[C@@H]1OP(=O)([O-])[O-]>>CC(=O)N[C@H]1[C@@H](OP(=O)([O-])OP(=O)([O-])OC[C@H]2O[C@@H](N3C=CC(=O)NC3=O)[C@H](O)[C@@H]2O)O[C@H](C)[C@@H](NC(C)=O)[C@@H]1O.CC(C)(COP(=O)([O-])OP(=O)([O-])OC[C@H]1O[C@@H](N2C=NC3=C2N=CN=C3N)[C@H](O)[C@@H]1OP(=O)([O-])[O-])[C@@H](O)C(=O)NCCC(=O)NCCS.[H+]
Status: approved, chemically balanced.

Enzymes curated in Swiss-Prot (2 proteins, 2 organisms):
- Bacillus subtilis (strain 168): epsM (P71063; experimental; PMID:30314705)
- Campylobacter jejuni subsp. jejuni serotype O:2 (strain ATCC 700819 / NCTC 11168): pglD (Q0P9D1; experimental; PMID:17087520)

Literature: PMID:21542610, PMID:17087520

Enzyme classification: EC 2.3.1.203, UDP-N-acetylbacillosamine N-acetyltransferase
Cross-references: MetaCyc RXN-13253; KEGG R10099
Rhea entry RHEA:34159.
